Organism: Escherichia coli K-12
EC: 4.2.1.17

Reactions catalysed:
(2E)-Hexenoyl-CoA => 3-Hydroxyhexanoyl-CoA + Water
3-Hydroxyhexanoyl-CoA + NAD => NADH + Hydrogen Ion + 3-Oxohexanoyl-CoA

Function:
Catalyzes the reversible conversion of enzymatically produced 2,3-dehydroadipyl-CoA into 3-hydroxyadipyl-CoA.

Enzyme or complex: enoyl-CoA hydratase (2,3-dehydroadipyl-CoA hydratase, paaF, UniProt P76082)